Organism: Haemophilus influenzae (strain ATCC 51907 / DSM 11121 / KW20 / Rd)

Member: Cytochrome c-552, gene nrfA (HI_1069), UniProt P45017, EC 1.7.2.2
  6 Fe(III)-[cytochrome c] + NH4(+) + 2 H2O = 6 Fe(II)-[cytochrome c] + nitrite + 8 H(+) [RHEA:13089]
  Cofactors: Ca(2+), heme c
  Location: Periplasm
  Function: Catalyzes the reduction of nitrite to ammonia, consuming six electrons in the process.
  Evidence for the pathway: by sequence model

Pathway: nitrate reduction (assimilation) (nitrogen metabolism) in Haemophilus influenzae (strain ATCC 51907 / DSM 11121 / KW20 / Rd).
